fumigaclavine A dimethylallyltransferase
Rhea reaction RHEA:34263

Enzyme classification: EC 2.5.1.100, fumigaclavine A dimethylallyltransferase
Equation: fumigaclavine A + dimethylallyl diphosphate = fumigaclavine C + diphosphate
Left side:
- fumigaclavine A [fumigaclavine A(1+)]: CHEBI:67145; formula C18H23N2O2, charge 1; SMILES CC(=O)O[C@@H]1[C@@H]2c3cccc4[nH]cc(c34)C[C@H]2[NH+](C)C[C@@H]1C
- dimethylallyl diphosphate [prenyl diphosphate(3−)]: CHEBI:57623; formula C5H9O7P2, charge -3; SMILES CC(C)=CCOP(=O)([O-])OP(=O)([O-])[O-]
Right side:
- fumigaclavine C [fumigaclavine C(1+)]: CHEBI:67147; formula C23H31N2O2, charge 1; SMILES C=CC(C)(C)c1[nH]c2cccc3c2c1C[C@@H]1[C@@H]3[C@@H](OC(C)=O)[C@@H](C)C[NH+]1C
- diphosphate [diphosphate(3−)]: CHEBI:33019; formula HO7P2, charge -3; SMILES O=P([O-])([O-])OP(=O)([O-])O
Reaction SMILES (left to right): [H][C@@]12C3=C4C(=CC=C3)N/C=C\4C[C@@]1([H])[NH+](C)C[C@H](C)[C@@H]2OC(C)=O.CC(C)=CCOP(=O)([O-])OP(=O)([O-])[O-]>>[H][C@@]12C3=C4C(=CC=C3)N/C(C(C)(C)C=C)=C\4C[C@@]1([H])[NH+](C)C[C@H](C)[C@@H]2OC(C)=O.O=P([O-])([O-])OP(=O)([O-])O
Status: approved, chemically balanced.
Cross-references: MetaCyc RXN-11367; KEGG R10201

Enzymes curated in Swiss-Prot (1 proteins, 1 organisms):
- Aspergillus fumigatus (strain ATCC MYA-4609 / CBS 101355 / FGSC A1100 / Af293) (Neosartorya fumigata): easL, Fumigaclavine A dimethylallyltransferase easL (Q4WZ67; experimental; PMID:16397874)

Literature: PMID:18678866, PMID:16397874
